ZNF575 (zinc finger protein 575)
Signalling relations curated in SPIKE. Organism: Homo sapiens.

Upstream: CREB1 activates (+) ZNF575 by transcription regulation. CREB1 TF target genes [Sherman 2010, PMID 20864035]